A KEGG ortholog group

Functional classification:
* KEGG Orthology (KO) > Not Included in Pathway or Brite > Unclassified: signaling and cellular processes > Signaling proteins

The ortholog described above: protein lifeguard
KEGG ortholog K24205
Symbol: TMBIM, LFG

Genes in model organisms:
* Homo sapiens (human): FAIM2, GRINA, TMBIM4, TMBIM1
* Mus musculus (house mouse): Grina, Tmbim4, Tmbim1, Faim2, Tmbim7
* Drosophila melanogaster (fruit fly): 2R:<7939956..>7941870 CG30379, CG33673, Nmda1, Lfg, Recs1
* Caenorhabditis elegans (nematode): tmbi-4
* Saccharomyces cerevisiae (budding yeast): BXI1
* Arabidopsis thaliana (thale cress): AT1G03070, BIL4, AT4G02690, AT4G14730, AT4G15470
* Rattus norvegicus (rat): Faim2, Grina, Tmbim1, Tmbim7, Tmbim4
* Danio rerio (zebrafish): si:ch211-284o19.8, grinab, tmbim4, tmbim1a, faim2a, zgc:110410, 566927, grinaa
* Schizosaccharomyces pombe (fission yeast): bxi1
* Oryza sativa japonica (Japanese rice): 4334085, 4334416, 4334417, 4338736, 4342546

Cross-references:
* COG: COG0670
* TC: 1.A.14.3

References:
* Rojas-Rivera D et al. TMBIM3/GRINA is a novel unfolded protein response (UPR) target gene that controls apoptosis through the modulation of ER calcium homeostasis. Cell Death Differ 19:1013-26 (2012) doi:10.1038/cdd.2011.189
* Somia NV et al. LFG: an anti-apoptotic gene that provides protection from Fas-mediated cell death. Proc Natl Acad Sci U S A 96:12667-72 (1999) doi:10.1073/pnas.96.22.12667
* Shukla S et al. A shear stress responsive gene product PP1201 protects against Fas-mediated apoptosis by reducing Fas expression on the cell surface. Apoptosis 16:162-73 (2011) doi:10.1007/s10495-010-0556-y
* de Mattia F et al. Human Golgi antiapoptotic protein modulates intracellular calcium fluxes. Mol Biol Cell 20:3638-45 (2009) doi:10.1091/mbc.E09-05-0385
